Inhibition, Phospholipase A leads to Damage, Lipid bilayer
Key event relationship 836, AOP-Wiki
Upstream event: Inhibition, Phospholipase A
Downstream event: Damage, Lipid bilayer

Part of:
- Phospholipase A2 (LPLA2) inhibitors leading to hepatotoxicity (AOP 130)